Increase, DNA damage leads to Increase, Programmed cell death
Key event relationship 2338, AOP-Wiki
Upstream event: Increase, DNA damage
Downstream event: Increase, Programmed cell death

Part of:
- Deposition of ionising energy  leading to population decline via programmed cell death (AOP 388)